Organism: Bacillus thuringiensis (strain Al Hakam)

Sub-pathway: heme O from protoheme
Step 1 of 1: Protoheme IX farnesyltransferase, gene ctaB (BALH_3573), UniProt A0RHW3, EC 2.5.1.141
  heme b + (2E,6E)-farnesyl diphosphate + H2O = Fe(II)-heme o + diphosphate [RHEA:28070]
  Location: Cell membrane; Multi-pass membrane protein
  Evidence for the pathway: by sequence model

Pathway: heme O biosynthesis (porphyrin-containing compound metabolism) in Bacillus thuringiensis (strain Al Hakam).
